Organism: Homo sapiens

Complexes listed under this subunit:
- GALR1: GALR1, [this subunit] [CellPhoneDB]
- GALR2: GALR2, [this subunit] [CellPhoneDB]
- GALR3: GALR3, [this subunit] [CellPhoneDB]

Subunit: GPR151